The proposed AR-FOXO4 feedback loop in PCOS pathophysiologyGut microbiota dysbiosis, obesity, and insulin resistance contribute to the pathogenesis of polycystic ovary syndrome (PCOS)
FOXO4-AR crosstalk in PCOS: A pivotal mechanism of anovulation. Shuangning Qian, et al. Mol Ther Nucleic Acids. 2025 Sep 09;36(3). PMC12391437, F1

Schematic of the proposed AR-FOXO4 feedback loop in PCOS pathophysiologyGut microbiota dysbiosis, obesity, and insulin resistance contribute to the pathogenesis of polycystic ovary syndrome (PCOS). PCOS is characterized by hyperandrogenism, ovulatory dysfunction, and polycystic ovarian morphology. Elevated androgens activate the androgen receptor (AR) signaling pathway, which disrupts granulosa cell (GC) proliferation and impairs ovulation. Concurrently, hyperandrogenism suppresses FOXO4, a key upstream regulator of luteinizing hormone (LH) surge, leading to decreased CDKN1A and increased CCND1 expression, further inhibiting GC proliferation and exacerbating anovulation. Additionally, FOXO1, another member of the FOXO family, plays a critical role in obesity and insulin resistance, suggesting its potential involvement in PCOS progression. Notably, gut microbiota-derived bile acids can also activate AR signaling, reinforcing the hyperandrogenic milieu. These findings highlight a central AR-FOXO regulatory network, integrating endocrine, metabolic, and microbial factors, and provide novel insights into the mechanistic underpinnings of PCOS

Text mining of the figure suggests these Homo sapiens genes: AR, FOXO4, FOXO3, FOXO1, CDK4, CCND1, CDK2, CDKN1A
